Organism: Cyanidium caldarium (Red alga)

Sub-pathway: L-histidine from 5-phospho-alpha-D-ribose 1-diphosphate
Step 5 of 9: Imidazole glycerol phosphate synthase subunit hisH, gene hisH, UniProt Q9TLQ8, EC 4.3.2.10, 3.5.1.2
  5-[(5-phospho-1-deoxy-D-ribulos-1-ylimino)methylamino]-1-(5-phospho-beta-D-ribosyl)imidazole-4-carboxamide + L-glutamine = D-erythro-1-(imidazol-4-yl)glycerol 3-phosphate + 5-amino-1-(5-phospho-beta-D-ribosyl)imidazole-4-carboxamide + L-glutamate + H(+) [RHEA:24793]
  L-glutamine + H2O = L-glutamate + NH4(+) [RHEA:15889]
  Location: Plastid, chloroplast
  Function: IGPS catalyzes the conversion of PRFAR and glutamine to IGP, AICAR and glutamate. The HisH subunit catalyzes the hydrolysis of glutamine to glutamate and ammonia as part of the synthesis of IGP and AICAR. The resulting ammonia molecule is channeled to the active site of HisF (By similarity).

Pathway: L-histidine biosynthesis (amino-acid biosynthesis) in Cyanidium caldarium (Red alga).
